MNXR158138: LPS heptose kinase I LPS core synthesis

Reaction: Heptosyl heptosyl kdo2 lipidA with laurate (MNXM1093170) + ATP (MNXM3) = Phospho heptosyl heptosyl kdo2 lipidA with laurate (MNXM1093974) + ADP (MNXM40333)
Not balanced or not checked.
Compounds:
- Heptosyl heptosyl kdo2 lipidA with laurate (MNXM1093170; biggM:hhlipaB)
- ATP (MNXM3; chebi:30616), C10H12N5O13P3, charge -4, SMILES NC1=NC=NC2=C1N=CN2[C@@H]1O[C@H](COP(=O)([O-])OP(=O)([O-])OP(=O)([O-])[O-])[C@@H](O)[C@H]1O
- Phospho heptosyl heptosyl kdo2 lipidA with laurate (MNXM1093974; biggM:phhlipaB)
- ADP (MNXM40333; chebi:456216), C10H12N5O10P2, charge -3, SMILES NC1=NC=NC2=C1N=CN2[C@@H]1O[C@H](COP(=O)([O-])OP(=O)([O-])[O-])[C@@H](O)[C@H]1O

The same reaction in each source database:
- BiGG HEPKB1 (LPS heptose kinase I LPS core synthesis): ADP C10H12N5O10P2 + H+ + Phospho heptosyl heptosyl kdo2 lipidA with laurate C129H207N2O60P3 = ATP C10H12N5O13P3 + Heptosyl heptosyl kdo2 lipidA with laurate C122H196N2O51P2
